Disease: Osteosclerotic metaphyseal dysplasia
KEGG disease H02823
Category: Congenital malformation

Osteosclerotic metaphyseal dysplasia (OSMD) is a rare autosomal recessive sclerosing skeletal dysplasia characterized by osteosclerosis of the long bones (predominantly at the metaphyses) and vertebrae, ribs, clavicles, and iliac crest. Mutations in the leucine-rich repeat kinase 1 (LRRK1) gene have been found to play a role in this disease.

## Genes
* LRRK1 (leucine rich repeat kinase 1)

## Classification
* Human diseases in ICD-11 classification > 20 Developmental anomalies > Multiple developmental anomalies or syndromes > LD24  Syndromes with skeletal anomalies as a major feature

## Cross-references
* ICD-11: LD24.7
* OMIM: 615198

## References
* Howaldt A et al. Adult Osteosclerotic Metaphyseal Dysplasia With Progressive Osteonecrosis of the Jaws and Abnormal Bone Resorption Pattern Due to a LRRK1 Splice Site Mutation. J Bone Miner Res 35:1322-1332 (2020) doi:10.1002/jbmr.3995
* Iida A et al. Identification of biallelic LRRK1 mutations in osteosclerotic metaphyseal dysplasia and evidence for locus heterogeneity. J Med Genet 53:568-74 (2016) doi:10.1136/jmedgenet-2016-103756
